Possible Homo sapiens genes, matched automatically to the figure's text: PRKCG, EGFR, PRKCZ, AKT2, LRP8, DAB1, PIK3R6, PRKCQ, PRKCH, PIK3R5, FABP7, ERBB2, AKT1, NOTCH3, NOTCH4, NRG1, PRKCI, PRKCA, PRKCE, ERBB4, AKT3, ERBB3, PIK3CB, PIK3CD, PRKD3, NOTCH2, PIK3R4, PRKCD, PIK3CA, PIK3R3, PRKCB, NOTCH1, PIK3CG

Caption: These pathways putatitvely influence the morphology of radial glia, as well as the ability of radial glia to provide a scaffold for migrating neurons and generate new neurons. The classic reelin pathway involves VLDL and ApoER2 receptors and Dab1 as shown on the left in shades of pink; PI3K is also an integral part of reelin signaling. Neuregulin (NRG1) signaling progresses primarily through erbB receptors and pathways leading to PI3K activation (shades of green) or involvement of the Notch signaling pathway (indicated in shades of purple). Activation of Notch results in upregulation of BLBP production. In certain radial glial cells, blockade of PI3K can be compensated by NRG1 signaling through erbB receptors that coordinate with Notch.
Paper: Regulation of Neural Progenitor Cell Development in the Nervous System. Joshua G. Corbin, et al. J Neurochem. ;106(6):2272-2287. PMC2640107, F5
Pathway figure: Regulation of Neural Progenitor Cell Development in the Nervous System
